T2-induced deoxynucleotide kinase
Rhea reaction RHEA:12697

Enzyme classification: EC 2.7.4.12, T2-induced deoxynucleotide kinase; EC 2.7.4.8, guanylate kinase
Equation: dGMP + ATP = dGDP + ADP
Left side:
- dGMP [2'-deoxyguanosine 5'-monophosphate(2−)]: CHEBI:57673; formula C10H12N5O7P, charge -2; SMILES Nc1nc2c(ncn2[C@H]2C[C@H](O)[C@@H](COP(=O)([O-])[O-])O2)c(=O)[nH]1
- ATP [ATP(4−)]: CHEBI:30616; formula C10H12N5O13P3, charge -4; SMILES Nc1ncnc2c1ncn2[C@@H]1O[C@H](COP(=O)([O-])OP(=O)([O-])OP(=O)([O-])[O-])[C@@H](O)[C@H]1O
Right side:
- dGDP [dGDP(3−)]: CHEBI:58595; formula C10H12N5O10P2, charge -3; SMILES Nc1nc2c(ncn2[C@H]2C[C@H](O)[C@@H](COP(=O)([O-])OP(=O)([O-])[O-])O2)c(=O)[nH]1
- ADP [ADP(3−)]: CHEBI:456216; formula C10H12N5O10P2, charge -3; SMILES Nc1ncnc2c1ncn2[C@@H]1O[C@H](COP(=O)([O-])OP(=O)([O-])[O-])[C@@H](O)[C@H]1O
Reaction SMILES (left to right): NC1=NC2=C(N=CN2[C@H]2C[C@H](O)[C@@H](COP(=O)([O-])[O-])O2)C(=O)N1.NC1=NC=NC2=C1N=CN2[C@@H]1O[C@H](COP(=O)([O-])OP(=O)([O-])OP(=O)([O-])[O-])[C@@H](O)[C@H]1O>>N/C1=N/C2=C(N=CN2[C@H]2C[C@H](O)[C@@H](COP(=O)([O-])OP(=O)([O-])[O-])O2)C(=O)N1.NC1=NC=NC2=C1N=CN2[C@@H]1O[C@H](COP(=O)([O-])OP(=O)([O-])[O-])[C@@H](O)[C@H]1O
Status: approved, chemically balanced.
Gene Ontology function: GO:0050316 dGMP kinase activity
Cross-references: EcoCyc GMKALT-RXN; MetaCyc GMKALT-RXN; Reactome R-HSA-73788.7; Reactome R-HSA-110133.7; KEGG R02090
Specific form of: a 2'-deoxyribonucleoside 5'-phosphate + ATP = a 2'-deoxyribonucleoside 5'-diphosphate + ADP (RHEA:11216)

Enzymes curated in Swiss-Prot (3 proteins, 3 organisms):
- Enterobacteria phage T4 (Bacteriophage T4): 1, Deoxynucleotide monophosphate kinase (P04531; physiological direction left-to-right; experimental; PMID:5338507, PMID:8380573)
- Plasmodium falciparum (isolate 3D7): TMK, Thymidylate kinase (Q8I4S1; experimental; PMID:18477629, PMID:19126267, PMID:20353400, PMID:31934749)
- Escherichia phage RB69 (Bacteriophage RB69): 1, Deoxynucleotide monophosphate kinase (Q7Y4Y9; physiological direction left-to-right; by similarity)

Literature: PMID:10632732, PMID:17727616, PMID:5333666, PMID:16690197
